Pathway figure: Genes associated with autoimmunity regulate the CD40/NFKB signaling pathway
Paper: Recent Advances in the Genetics of Autoimmune Disease. Peter K. Gregersen, et al. Annu Rev Immunol. ;27:363-391. PMC2992886, F3
Possible Homo sapiens genes, matched automatically to the figure's text: CD40, TRAF2, TRAF1, 108348016

Caption: Genes associated with autoimmunity regulate the CD40/NF-κB signaling pathway. The CD40/NF-κB pathway regulates numerous immune-related functions, such as T and B cell proliferation and activation. After association with its ligand, CD40 trimerizes and translocates to lipid rafts, where it interacts with intracellular mediators, including TNF receptor–associated factors (TRAF)1 and 2, which mediate activation of the I κB kinase (IKK) complex. Through phosphorylation, IKK targets the I κB molecule for destruction, which releases NF-κB to translocate into the nucleus and bind to promoter regions of target genes. The NF-κB pathway is regulated by the inhibitor A20 (encoded by TNFAIP3) and by TRAF1, both found to be associated with autoimmune disorders. Interestingly, CD40 has also been detected in the nucleus of B cells, where it interacts with c-rel and initiates transcription of target genes. Both CD40 and c-rel are recently discovered candidate genes for rheumatoid arthritis (RA) (see text).
